UL16 binding protein
KEGG ortholog K07986
Symbol: ULBP

## Pathways
- Natural killer cell mediated cytotoxicity (map04650)

## Genes in model organisms
- Homo sapiens (human): ULBP3, ULBP2, ULBP1
- Mus musculus (house mouse): Ulbp1

## References
- Cosman D et al. ULBPs, novel MHC class I-related molecules, bind to CMV glycoprotein UL16 and stimulate NK cytotoxicity through the NKG2D receptor. Immunity 14:123-33 (2001) doi:10.1016/s1074-7613(01)00095-4
